# NR3C2 (nuclear receptor subfamily 3 group C member 2)

Organism: Homo sapiens
Source: PhosphoSitePlus regulatory sites

Modified sites with a known effect (15):
- K89 sumoylation: GILTSDIkTELESKE | process: transcription, induced; transcription, inhibited | note: Ubc9 can be a transcriptional mineralocorticoid receptor coactivator. | PMID 14500761; 17105732
- S196 phosphorylation: EKSPSVCsPLNMTSS | function: protein degradation; ubiquitination | process: transcription, inhibited | PMID 22798426
- S227 phosphorylation: FGSFPVHsPITQGTP | function: protein degradation; ubiquitination | process: transcription, inhibited | PMID 22798426
- S238 phosphorylation: QGTPLTCsPNVENRG | function: protein degradation; ubiquitination | process: transcription, inhibited | PMID 22798426
- S263 phosphorylation: NVGSPLSsPLSSMKS | function: protein degradation; ubiquitination | process: transcription, inhibited | PMID 22798426
- S287 phosphorylation: SVKSPVSsPNNVTLR | function: protein degradation; ubiquitination | process: transcription, inhibited | PMID 22798426
- S361 phosphorylation: TLRDVVPsPDTQEKG | function: protein degradation; ubiquitination | process: transcription, inhibited | PMID 22798426
- K399 sumoylation: LNIVQYIkPEPDGAF | process: transcription, induced; transcription, inhibited | note: Ubc9 can be a transcriptional mineralocorticoid receptor coactivator. | PMID 14500761; 17105732
- K428 sumoylation: SSFSVPIkQESTKHS | process: transcription, inhibited | PMID 14500761
- S459 phosphorylation: FMDGSYFsFMDDKDY | function: molecular association, regulation | process: transcription, induced | other binding: DNA (induced) | note: ELISA-based transcription factor DNA binding assay (Tf-ELISA) | PMID 29127314
- K494 sumoylation: SGFPVGIkQEPDDGS | process: transcription, induced; transcription, inhibited | note: Ubc9 can be a transcriptional mineralocorticoid receptor coactivator. | PMID 14500761; 17105732
- T800 phosphorylation: LPLEDQItLIQYSWM | domain Hormone_recep | function: molecular association, regulation; intracellular localization | process: transcription, induced | other binding: DNA (induced) | PMID 34847273
- S843 phosphorylation: NEEKMHQsAMYELCQ | domain Hormone_recep | function: intracellular localization | process: transcription, induced; transcription, inhibited | note: pendrin expression; nuclear (WT and S843A)  vs cytoplasmic (S843E) localization | PMID 24206662; 30021155
- S936 phosphorylation: DSMHDLVsDLLEFCF | domain Hormone_recep | function: intracellular localization | PMID 34847273
- K953 sumoylation: FRESHALkVEFPAML | process: transcription, induced; transcription, inhibited | note: Ubc9 can be a transcriptional mineralocorticoid receptor coactivator. | PMID 14500761; 17105732

Protein type: DNA-binding; Nuclear receptor
UniProt: P08235
